Glycine biosynthesis in Francisella tularensis subsp. holarctica (strain LVS)

Class: Amino-acid biosynthesis

Sub-pathway: glycine from L-serine
Step 1 of 1: Serine hydroxymethyltransferase, gene glyA (FTL_0703), UniProt Q2A498, EC 2.1.2.1
  (6R)-5,10-methylene-5,6,7,8-tetrahydrofolate + glycine + H2O = (6S)-5,6,7,8-tetrahydrofolate + L-serine [RHEA:15481]
  Cofactors: pyridoxal 5'-phosphate
  Location: Cytoplasm
  Evidence for the pathway: by sequence model
